Curated chemical-gene interactions, Comparative Toxicogenomics Database
Organism: Danio rerio

The compound results in increased expression of mRNA:
- CRH, dio1, dio2, nkx2.4b, pax8, slc5a5, tg, tshba, ugt1ab (PMID 19945756)
- apaf1, baxa, bbc3, casp3a, casp9, tp53 (PMID 19356805)
- cyp17a1, cyp19a1a (PMID 22446829)
- cyp19a1b (PMID 21722086)
- cyp1a (PMID 23377616)

The compound results in increased expression of protein:
- aldh6a1, bhmt, eno3, ftcd, prdx2, prdx6, tktb (PMID 18258299)
- cyp1a (PMID 16919340)

The compound results in decreased expression of protein:
- aco1, aldh6a1, aldh8a1, eno3, hpda, nqo1, tfa (PMID 18258299)

The compound results in decreased expression of mRNA:
- bcl2a, mdm2 (PMID 19356805)
- ttr (PMID 19945756)

The compound results in increased activity of protein:
- casp3a, casp9 (PMID 19356805)

The compound affects the expression of mRNA:
- vtg1 (PMID 22446829)

Interactions in context:
- 2-methyl-2H-pyrazole-3-carboxylic acid (2-methyl-4-o-tolylazophenyl)amide inhibits the reaction [the compound results in increased expression of CYP1A mRNA] (PMID 23377616)

Effects on cell and tissue processes:
- the compound affects behavioral defense response (PMID 29982741)
- the compound results in decreased embryo development, in Embryo, Nonmammalian (PMID 25711236)
- the compound affects larval locomotory behavior (PMID 29982741)
- 2-methyl-2H-pyrazole-3-carboxylic acid (2-methyl-4-o-tolylazophenyl)amide inhibits the reaction [the compound results in increased negative regulation of heart looping], in Embryo, Nonmammalian, Heart (PMID 23377616)
- the compound results in increased negative regulation of heart looping, in Embryo, Nonmammalian, Heart (PMID 23377616)
- the compound affects swimming behavior (PMID 25239634)

Compound: Flame Retardants (MeSH D005411)
